MNXR116000: L-arabinokinase (phosphorylating)

Reaction: beta-L-arabinose 1-phosphate + H(+) + ADP = beta-L-arabinopyranose + ATP
Mass and charge balanced.
EC numbers: 2.7.1.46 (L-arabinokinase)

The same reaction in each source database:
- MetaCyc L-ARABINOKINASE-RXN: beta-L-arabinopyranose + ATP => beta-L-arabinose 1-phosphate + ADP + H+
- ModelSEED rxn36751 (L-arabinokinase (phosphorylating); ATP:L-arabinose 1-phosphotransferase; L-ARABINOKINASE-RXN.c.metaexp.BETA-L-ARABINOSE; L-arabinokinase): ATP + beta-L-arabinopyranose = ADP + H+ + beta-L-Arabinose 1-phosphate
